IFNA16: pathway-derived functional interactions
Reactome functional interaction network. Organism: Homo sapiens.

- IFNA16 acts on [activation, catalysis, inhibition, same complex, shared input] IFNAR2, JAK1, STAT2.
- IFNA16 acts on [catalysis, inhibition, same complex, shared input] IFNAR1, TYK2.
- IFNA16 acts on and is acted on by [catalysis, shared input] IFNA1, IFNA10, IFNA14, IFNA17, IFNA2, IFNA21, IFNA4, IFNA5, IFNA6, IFNA7, IFNA8, IFNB1.
- IFNA16 acts on and is inhibited (-) by [catalysis, inhibition, same complex, shared input] STAT1.
- IFNA16 is acted on by [catalysis] PTPN1.
- IFNA16 is functionally linked, without direction, to [catalysis, inhibition] PTPN11, PTPN6.
- IFNA16 is functionally linked, without direction, to [same complex, same reaction, shared input] SOCS1, SOCS3.
- IFNA16 is functionally linked, without direction, to [same reaction] FOS, JUN, NFATC1, NFATC2, NFATC3.
- IFNA16 is inhibited by (-) [inhibition] RPS27A, UBA52, UBB, UBC.